Pathway figure: A possible BR biosynthetic and signaling  pathway in zinnia cell culture
Paper: Brassinosteroid Levels Increase Drastically Prior to  Morphogenesis of Tracheary Elements. Ryo Yamamoto, et al. Plant Physiol. 2001 Feb;125(2):556-563. PMC64857, F5

Caption: A possible BR biosynthetic and signaling pathway in zinnia cell culture. BRs are synthesized via two parallel branched pathways during stage II of tracheary element differentiation. Uniconazole may inhibit the step of 22α-hydroxylation. Among BRs, 6-DeoxoBRs are mostly accumulated within the cell but 6-OxoBRs are preferentially secreted out of the cell. The secreted active BRs may bind to a BRI1-like receptor on the plasma membrane of the cells that are secreting BRs (autocrine) and/or that are not secreting BRs (paracrine), and induce the initiation of stage III in which secondary wall formation and cell death occur. Yellow circles indicate the levels of BRs semiquantitatively.
